L-serine(in) = L-serine(out)
Rhea reaction RHEA:35031

Left side:
- L-serine [L-serine zwitterion] (inside): CHEBI:33384; formula C3H7NO3, charge 0; SMILES [NH3+][C@@H](CO)C(=O)[O-]
Right side:
- L-serine [L-serine zwitterion] (outside): CHEBI:33384; formula C3H7NO3, charge 0; SMILES [NH3+][C@@H](CO)C(=O)[O-]
Reaction SMILES (left to right): [NH3+][C@@H](CO)C(=O)[O-]>>[NH3+][C@@H](CO)C(=O)[O-]
Status: approved, transport across a membrane, chemically balanced.
Cross-references: Reactome R-HSA-352191.4; Reactome R-HSA-376200.3; Reactome R-HSA-8932980.3

Enzymes curated in Swiss-Prot (21 proteins, 10 organisms):
- Homo sapiens (Human): SFXN2, Sideroflexin-2 (Q96NB2; curator inference; PMID:30442778); SFXN3, Sideroflexin-3 (Q9BWM7; curator inference; PMID:30442778); SFXN1, Sideroflexin-1 (Q9H9B4; experimental; PMID:30442778); SLC38A10, Solute carrier family 38 member 10 (Q9HBR0; physiological direction left-to-right; by similarity)
- Mus musculus (Mouse): Slc38a10, Solute carrier family 38 member 10 (Q5I012; physiological direction left-to-right; experimental; PMID:28593130); Sfxn3, Sideroflexin-3 (Q91V61; by similarity); Sfxn2, Sideroflexin-2 (Q925N2; by similarity); Sfxn1, Sideroflexin-1 (Q99JR1; by similarity)
- Arabidopsis thaliana (Mouse-ear cress): CAT2, Cationic amino acid transporter 2, vacuolar (Q9ASS7; physiological direction right-to-left; curator inference; PMID:24709150)
- Bos taurus (Bovine): SFXN3, Sideroflexin-3 (A6QP55; by similarity); SFXN1, Sideroflexin-1 (Q5E9M8; by similarity); SFXN2, Sideroflexin-2 (Q5EA43; by similarity)
- Caenorhabditis elegans: sfxn-1.1, Sideroflexin-1.1 (Q09201; by similarity)
- Drosophila melanogaster (Fruit fly): Sfxn2, Sideroflexin-2 (Q9VVW3; curator inference; PMID:30442778)
- Ovis aries (Sheep): SFXN1, Sideroflexin-1 (B2LU20; by similarity)
- Pongo abelii (Sumatran orangutan) (Pongo pygmaeus abelii): SLC38A10, Solute carrier family 38 member 10 (Q5RC98; physiological direction left-to-right; by similarity); SFXN3, Sideroflexin-3 (Q5RD16; by similarity)
- Rattus norvegicus (Rat): Slc38a10, Solute carrier family 38 member 10 (E9PT23; physiological direction left-to-right; by similarity); Sfxn1, Sideroflexin-1 (Q63965; by similarity); Sfxn3, Sideroflexin-3 (Q9JHY2; by similarity)
- Sus scrofa (Pig): SFXN1, Sideroflexin-1 (A5A761; by similarity)

Literature: PMID:30442778, PMID:10863037
